3-bromoacetylamino benzoic acid ethyl ester
Homo sapiens, Comparative Toxicogenomics Database, MeSH C416782

3-bromoacetylamino benzoic acid ethyl ester results in increased cleavage of protein:
- DFFA, PARP1 (PMID 11077052)

3-bromoacetylamino benzoic acid ethyl ester results in increased activity of protein:
- CASP6 (PMID 11077052)

Interactions in context:
- 3-bromoacetylamino benzoic acid ethyl ester results in increased cleavage of and results in increased activity of CASP3 protein (PMID 11077052)
- 3-bromoacetylamino benzoic acid ethyl ester results in increased cleavage of and results in increased activity of CASP9 protein (PMID 11077052)

Effects on cell and tissue processes:
- 3-bromoacetylamino benzoic acid ethyl ester results in increased positive regulation of apoptotic DNA fragmentation, in Precursor Cells, T-Lymphoid, Cell Line, Tumor (PMID 11077052)
- benzoylcarbonyl-aspartyl-glutamyl-valyl-aspartyl-fluoromethyl ketone inhibits the reaction [3-bromoacetylamino benzoic acid ethyl ester results in increased positive regulation of apoptotic process], in Precursor Cells, T-Lymphoid, Cell Line, Tumor (PMID 11077052)
- benzyloxycarbonyl-leucyl-glutamyl-histidyl-aspartic acid fluoromethyl ketone inhibits the reaction [3-bromoacetylamino benzoic acid ethyl ester results in increased positive regulation of apoptotic process], in Precursor Cells, T-Lymphoid, Cell Line, Tumor (PMID 11077052)
- [Caspase Inhibitors results in decreased activity of CASP6 protein] inhibits the reaction [3-bromoacetylamino benzoic acid ethyl ester results in increased positive regulation of apoptotic process], in Precursor Cells, T-Lymphoid, Cell Line, Tumor (PMID 11077052)
- 3-bromoacetylamino benzoic acid ethyl ester results in increased positive regulation of cell death, in Myeloid Progenitor Cells, Cell Line, Tumor (PMID 11077052)
- 3-bromoacetylamino benzoic acid ethyl ester results in increased positive regulation of cell death, in Precursor Cells, B-Lymphoid, Cell Line, Tumor (PMID 11077052)
- 3-bromoacetylamino benzoic acid ethyl ester results in increased positive regulation of cell death, in Histiocytes, Cell Line, Tumor (PMID 11077052)
- 3-bromoacetylamino benzoic acid ethyl ester results in increased positive regulation of cell death, in Prostate, Cell Line, Tumor (PMID 11077052)
- 3-bromoacetylamino benzoic acid ethyl ester results in increased positive regulation of cell death, in Colon, Cell Line, Tumor (PMID 11077052)
- 3-bromoacetylamino benzoic acid ethyl ester results in increased positive regulation of cell death, in Mammary Glands, Human, Cell Line, Tumor (PMID 11077052)
- 3-bromoacetylamino benzoic acid ethyl ester results in increased positive regulation of cell death, in Kidney, Cell Line, Tumor (PMID 11077052)
- 3-bromoacetylamino benzoic acid ethyl ester results in increased positive regulation of cell death, in Melanocytes, Cell Line, Tumor (PMID 11077052)
- benzoylcarbonyl-aspartyl-glutamyl-valyl-aspartyl-fluoromethyl ketone inhibits the reaction [3-bromoacetylamino benzoic acid ethyl ester results in increased positive regulation of cell death], in MCF-7 Cells (PMID 11077052)
- benzyloxycarbonyl-leucyl-glutamyl-histidyl-aspartic acid fluoromethyl ketone inhibits the reaction [3-bromoacetylamino benzoic acid ethyl ester results in increased positive regulation of cell death], in MCF-7 Cells (PMID 11077052)
- [Caspase Inhibitors results in decreased activity of CASP6 protein] inhibits the reaction [3-bromoacetylamino benzoic acid ethyl ester results in increased positive regulation of cell death], in MCF-7 Cells (PMID 11077052)
